C1b-C5a:*-O5a:C1b+C2c-C1b+C2c
KEGG reaction class RC03555 (atom-type changes at the reaction centre, the different atoms and the matched atoms)

Substrate-product pairs
- 1'-Hydroxy-gamma-carotene / 1'-Hydroxy-1',2'-dihydro-beta,psi-caroten-4'-one

Reactions
- 1'-Hydroxy-gamma-carotene <=> 1'-Hydroxy-1',2'-dihydro-beta,psi-caroten-4'-one (R12752)

Pathways
- Carotenoid biosynthesis (rn00906)
- Metabolic pathways (rn01100)
- Biosynthesis of secondary metabolites (rn01110)

Orthologs
- 1'-hydroxy-gamma-carotene C-4' ketolase (K25073)
